# CoREST-HDAC2 complex

Organism: Homo sapiens
Source: CORUM
Cell line: non-neuronal COS 1 cells, neuronal PC12 cells
Purification: coimmunoprecipitation
Reference: PMID 11516394

In the presence of REST, the CoREST/HDAC2 complex represses transcription of the Nav1.2 sodium channel gene.

Subunits (2):
- RCOR1 (REST corepressor 1): REST corepressor 1
- HDAC2 (histone deacetylase 2): Histone deacetylase 2

Functions: nucleus; DNA topological change; protein deacetylation; negative regulation of DNA-templated transcription; chromosome organization
